Reaction: mandelamide hydrolase
KEGG reaction R05783

[Equation]
(R)-Mandelamide + H2O <=> (R)-Mandelate + Ammonia

[Compounds]
  H2O (C00001, H2O)
  Ammonia (C00014, NH3)
  (R)-Mandelate (C01983, C8H8O3)
  (R)-Mandelamide (C07301, C8H9NO2)

[Substrate-product pairs]
  (R)-Mandelate / (R)-Mandelamide (RC00358)

[Pathways]
  Aminobenzoate degradation (map00627)
  Microbial metabolism in diverse environments (map01120)

[Enzymes]
  mandelamide amidase (EC 3.5.1.86)

[Orthologs]
  mandelamide amidase (mdlY, K18541)

[Cross-references]
  RHEA: 22879
